A KEGG ortholog group

Functional classification:
- KEGG Orthology (KO) > Brite Hierarchies > Protein families: genetic information processing > Mitochondrial biogenesis
- Mitochondrial biogenesis > Mitochondrial protein import machinery > Inner mambrane > Mitochondrial calcium uniporter complex

Name of this ortholog: calcium uniporter regulatory subunit MCUb, mitochondrial
KEGG ortholog K22829
Symbol: MCUB

Genes in model organisms:
- Homo sapiens (human): MCUB
- Mus musculus (house mouse): Mcub
- Rattus norvegicus (rat): Mcub

Cross-references:
- GO: 0019855
- TC: 1.A.77.1.12

References:
- Raffaello A et al. The mitochondrial calcium uniporter is a multimer that can include a dominant-negative pore-forming subunit. EMBO J 32:2362-76 (2013) PMID:23900286
